Xenobiotic degradation in Gibberella moniliformis (strain M3125 / FGSC 7600) (Maize ear and stalk rot fungus) (Fusarium verticillioides)

Class: Xenobiotic degradation

Member: Amidase 1, gene AMD1, UniProt P9WEP6, EC 3.5.1.4
  a monocarboxylic acid amide + H2O = a monocarboxylate + NH4(+) [RHEA:12020] PMID:26808652
  Function: Amidase; part of the Fusarium detoxification of benzoxazolinone cluster 1 (FDB1) involved in the degradation of benzoxazolinones produced by the host plant (PubMed:19302487, PubMed:26808652). Maize, wheat, and rye produce the 2 benzoxazinone phytoanticipins 2,4-dihy-droxy-7-methoxy-1,4-benzoxazin-3-one (DIMBOA) and 2,4-dihydroxy-1,4-benzoxazin-3-one (DIBOA) that, due to their inherent instability once released, spontaneously degrade to the more stable corresponding benzoxazolinones, 6-methoxy-2-benzoxazolinone (MBOA) and 2-benzoxazolinone (BOA), respectively (PubMed:11876429). The first step in the detoxification of benzoxazolinones involves the hydrolysis of the cyclic ester bond of benzoxazolinones by the FDB1 cluster gamma-lactamase MBL1 to aminophenols (PubMed:12788712, PubMed:26808652). MBL1 is able to convert BOA into 2-aminophenol (2-AP), as well as MBOA into 5-methoxy-2-aminophenol (2-AMP) (PubMed:12788712, PubMed:26808652). The FDB2 cluster N-malonyltransferase FDB2/NAT1 then metabolizes aminophenols via N-malonylation to non-toxic malonamic acids (PubMed:12788712, PubMed:19302487). FDB2/NAT1 converts 2-AP into N-(2-hydroxyphenyl) malonamic acid (HPMA) and 2-AMP into N-(2-hydroxy-4-methoxyphenyl) malonamic acid (HMPMA) (PubMed:12788712, PubMed:19302487). The duplicated dienlactone hydrolases DLH1 and DLH2 may provide redundant function for hydrolyzing the lactone moiety in the BOA molecule (Probable). The roles of the amidases an other enzymes encoded by the 2 FDB clusters have not been identified so far (Probable).
  Evidence for the pathway: curator inference (PMID:26808652)
Member: Amidase 2, gene AMD2, UniProt W7MTI6, EC 3.5.1.4
  a monocarboxylic acid amide + H2O = a monocarboxylate + NH4(+) [RHEA:12020] PMID:26808652
  Evidence for the pathway: curator inference (PMID:26808652)
Member: Dienlactone hydrolase 1, gene DLH1, UniProt W7MAD3, EC 3.1.1.-
  Function: Dienlactone hydrolase; part of the Fusarium detoxification of benzoxazolinone cluster 1 (FDB1) involved in the degradation of benzoxazolinones produced by the host plant (PubMed:19302487, PubMed:26808652). Maize, wheat, and rye produce the 2 benzoxazinone phytoanticipins 2,4-dihy-droxy-7-methoxy-1,4-benzoxazin-3-one (DIMBOA) and 2,4-dihydroxy-1,4-benzoxazin-3-one (DIBOA) that, due to their inherent instability once released, spontaneously degrade to the more stable corresponding benzoxazolinones, 6-methoxy-2-benzoxazolinone (MBOA) and 2-benzoxazolinone (BOA), respectively (PubMed:11876429). The first step in the detoxification of benzoxazolinones involves the hydrolysis of the cyclic ester bond of benzoxazolinones by the FDB1 cluster gamma-lactamase MBL1 to aminophenols (PubMed:12788712, PubMed:26808652). MBL1 is able to convert BOA into 2-aminophenol (2-AP), as well as MBOA into 5-methoxy-2-aminophenol (2-AMP) (PubMed:12788712, PubMed:26808652). The FDB2 cluster N-malonyltransferase FDB2/NAT1 then metabolizes aminophenols via N-malonylation to non-toxic malonamic acids (PubMed:12788712, PubMed:19302487). FDB2/NAT1 converts 2-AP into N-(2-hydroxyphenyl) malonamic acid (HPMA) and 2-AMP into N-(2-hydroxy-4-methoxyphenyl) malonamic acid (HMPMA) (PubMed:12788712, PubMed:19302487). The duplicated dienlactone hydrolases DLH1 and DLH2 may provide redundant function for hydrolyzing the lactone moiety in the BOA molecule (Probable). The roles of the amidases and other enzymes encoded by the 2 FDB clusters have not been identified so far (Probable).
  Evidence for the pathway: curator inference (PMID:26808652)
Member: Dienlactone hydrolase 2, gene DLH2, UniProt W7N2P0, EC 3.1.1.-
  Function: Dienlactone hydrolase; part of the Fusarium detoxification of benzoxazolinone cluster 2 (FDB2) involved in the degradation of benzoxazolinones produced by the host plant (PubMed:19302487, PubMed:26808652). Maize, wheat, and rye produce the 2 benzoxazinone phytoanticipins 2,4-dihy-droxy-7-methoxy-1,4-benzoxazin-3-one (DIMBOA) and 2,4-dihydroxy-1,4-benzoxazin-3-one (DIBOA) that, due to their inherent instability once released, spontaneously degrade to the more stable corresponding benzoxazolinones, 6-methoxy-2-benzoxazolinone (MBOA) and 2-benzoxazolinone (BOA), respectively (PubMed:11876429). The first step in the detoxification of benzoxazolinones involves the hydrolysis of the cyclic ester bond of benzoxazolinones by the FDB1 cluster gamma-lactamase MBL1 to aminophenols (PubMed:12788712, PubMed:26808652). MBL1 is able to convert BOA into 2-aminophenol (2-AP), as well as MBOA into 5-methoxy-2-aminophenol (2-AMP) (PubMed:12788712, PubMed:26808652). The FDB2 cluster N-malonyltransferase FDB2/NAT1 then metabolizes aminophenols via N-malonylation to non-toxic malonamic acids (PubMed:12788712, PubMed:19302487). FDB2/NAT1 converts 2-AP into N-(2-hydroxyphenyl) malonamic acid (HPMA) and 2-AMP into N-(2-hydroxy-4-methoxyphenyl) malonamic acid (HMPMA) (PubMed:12788712, PubMed:19302487). The duplicated dienlactone hydrolases DLH1 and DLH2 may provide redundant function for hydrolyzing the lactone moiety in the BOA molecule (Probable). The roles of the amidases and other enzymes encoded by the 2 FDB clusters have not been identified so far (Probable).
  Evidence for the pathway: curator inference (PMID:26808652)
Member: N-malonyltransferase FDB2, gene FDB2, UniProt W7NDP8, EC 2.3.1.-
  Function: N-malonyltransferase; part of the Fusarium detoxification of benzoxazolinone cluster 2 (FDB2) involved in the degradation of benzoxazolinones produced by the host plant (PubMed:19302487, PubMed:26808652). Maize, wheat, and rye produce the 2 benzoxazinone phytoanticipins 2,4-dihy-droxy-7-methoxy-1,4-benzoxazin-3-one (DIMBOA) and 2,4-dihydroxy-1,4-benzoxazin-3-one (DIBOA) that, due to their inherent instability once released, spontaneously degrade to the more stable corresponding benzoxazolinones, 6-methoxy-2-benzoxazolinone (MBOA) and 2-benzoxazolinone (BOA), respectively (PubMed:11876429). The first step in the detoxification of benzoxazolinones involves the hydrolysis of the cyclic ester bond of benzoxazolinones by the FDB1 cluster gamma-lactamase MBL1 to aminophenols (PubMed:12788712, PubMed:26808652). MBL1 is able to convert BOA into 2-aminophenol (2-AP), as well as MBOA into 5-methoxy-2-aminophenol (2-AMP) (PubMed:12788712, PubMed:26808652). The FDB2 cluster N-malonyltransferase FDB2/NAT1 then metabolizes aminophenols via N-malonylation to non-toxic malonamic acids (PubMed:12788712, PubMed:19302487). FDB2/NAT1 converts 2-AP into N-(2-hydroxyphenyl) malonamic acid (HPMA) and 2-AMP into N-(2-hydroxy-4-methoxyphenyl) malonamic acid (HMPMA) (PubMed:12788712, PubMed:19302487). The duplicated dienlactone hydrolases DLH1 and DLH2 may provide redundant function for hydrolyzing the lactone moiety in the BOA molecule (Probable). The roles of the amidases an other enzymes encoded by the 2 FDB clusters have not been identified so far (Probable).
  Evidence for the pathway: experimental (PMID:19302487)
Member: Amidase FVEG_08295, gene FVEG_08295, UniProt W7MLD8, EC 3.5.1.4
  a monocarboxylic acid amide + H2O = a monocarboxylate + NH4(+) [RHEA:12020] PMID:26808652
  Function: Amidase; part of the Fusarium detoxification of benzoxazolinone cluster 1 (FDB1) involved in the degradation of benzoxazolinones produced by the host plant (PubMed:19302487, PubMed:26808652). Maize, wheat, and rye produce the 2 benzoxazinone phytoanticipins 2,4-dihy-droxy-7-methoxy-1,4-benzoxazin-3-one (DIMBOA) and 2,4-dihydroxy-1,4-benzoxazin-3-one (DIBOA) that, due to their inherent instability once released, spontaneously degrade to the more stable corresponding benzoxazolinones, 6-methoxy-2-benzoxazolinone (MBOA) and 2-benzoxazolinone (BOA), respectively (PubMed:11876429). The first step in the detoxification of benzoxazolinones involves the hydrolysis of the cyclic ester bond of benzoxazolinones by the FDB1 cluster gamma-lactamase MBL1 to aminophenols (PubMed:12788712, PubMed:26808652). MBL1 is able to convert BOA into 2-aminophenol (2-AP), as well as MBOA into 5-methoxy-2-aminophenol (2-AMP) (PubMed:12788712, PubMed:26808652). The FDB2 cluster N-malonyltransferase FDB2/NAT1 then metabolizes aminophenols via N-malonylation to non-toxic malonamic acids (PubMed:12788712, PubMed:19302487). FDB2/NAT1 converts 2-AP into N-(2-hydroxyphenyl) malonamic acid (HPMA) and 2-AMP into N-(2-hydroxy-4-methoxyphenyl) malonamic acid (HMPMA) (PubMed:12788712, PubMed:19302487). The duplicated dienlactone hydrolases DLH1 and DLH2 may provide redundant function for hydrolyzing the lactone moiety in the BOA molecule (Probable). The roles of the amidases an other enzymes encoded by the 2 FDB clusters have not been identified so far (Probable).
  Evidence for the pathway: curator inference (PMID:26808652)
Member: Gamma-lactamase MBL1, gene MBL1, UniProt W7MLD5, EC 3.1.1.-
  Function: Gamma-lactamase; part of the Fusarium detoxification of benzoxazolinone cluster 1 (FDB1) involved in the degradation of benzoxazolinones produced by the host plant (PubMed:19302487, PubMed:26808652). Maize, wheat, and rye produce the 2 benzoxazinone phytoanticipins 2,4-dihy-droxy-7-methoxy-1,4-benzoxazin-3-one (DIMBOA) and 2,4-dihydroxy-1,4-benzoxazin-3-one (DIBOA) that, due to their inherent instability once released, spontaneously degrade to the more stable corresponding benzoxazolinones, 6-methoxy-2-benzoxazolinone (MBOA) and 2-benzoxazolinone (BOA), respectively (PubMed:11876429). The first step in the detoxification of benzoxazolinones involves the hydrolysis of the cyclic ester bond of benzoxazolinones by the FDB1 cluster gamma-lactamase MBL1 to aminophenols (PubMed:12788712, PubMed:26808652). MBL1 is able to convert BOA into 2-aminophenol (2-AP), as well as MBOA into 5-methoxy-2-aminophenol (2-AMP) (PubMed:12788712, PubMed:26808652). The FDB2 cluster N-malonyltransferase FDB2/NAT1 then metabolizes aminophenols via N-malonylation to non-toxic malonamic acids (PubMed:12788712, PubMed:19302487). FDB2/NAT1 converts 2-AP into N-(2-hydroxyphenyl) malonamic acid (HPMA) and 2-AMP into N-(2-hydroxy-4-methoxyphenyl) malonamic acid (HMPMA) (PubMed:12788712, PubMed:19302487). The duplicated dienlactone hydrolases DLH1 and DLH2 may provide redundant function for hydrolyzing the lactone moiety in the BOA molecule (Probable). The roles of the amidases and other enzymes encoded by the 2 FDB clusters have not been identified so far (Probable).
  Evidence for the pathway: experimental (PMID:12788712, PMID:26808652)
